Yippee like family
Organism: Homo sapiens
Source: HGNC, mainclass

Members (5):
1. YPEL1, YPEL2, YPEL3, YPEL4, YPEL5